MNXR164035: reaction in the MetaNetX namespace

Reaction: glutarate (MNXM1021) + 2-Oxoglutaryl-CoA (MNXM1370830) = glutaryl-CoA (MNXM1104451) + 2-oxoglutarate (MNXM1368744) + 5 H(+) (MNXM1)
Mass and charge balanced.
EC numbers: 2.8.3

The same reaction in each source database:
- MetaCyc RXN-18697: 2-oxoglutaryl-CoA + glutarate <=> 2-oxoglutarate + glutaryl-CoA
